Reaction class: C8x-C8y:*-C8y:C8x+C8y-C8x+C8y; C8x-C8y:*-C8y:C8x+C8y-C8x+C8y
KEGG reaction class RC03125 (atom-type changes at the reaction centre, the different atoms and the matched atoms)

## Substrate-product pairs
* Cyclo(L-tyrosyl-L-tyrosyl) / Mycocyclosin

## Reactions
* Cyclo(L-tyrosyl-L-tyrosyl) + 2 Reduced ferredoxin + 2 H+ + Oxygen <=> Mycocyclosin + 2 Oxidized ferredoxin + 2 H2O (R10323)
